Caption: (A) Architecture of classical voltage-activated channels. Kv channels are tetramers, with each subunit containing six segments spanning the membrane (gray slab). S1–S4 from each subunit form a voltage-sensing domain in the tetrameric channel (only one is depicted). S5–S6 from four subunits form the central pore domain. The S4 Arg residues (blue) drive motions of that helix in response to voltage changes. A well-conserved Phe in S2 (green) is the likely charge-transfer center. Acidic residues stabilizing Arg residues within the membrane are not shown. Both Nav and Cav channels contain four repeating S1–S6 segments within a subunit (pseudotetramers).(B) Architecture of dimeric Hv channels. Each subunit contains four transmembrane segments corresponding to the S1–S4 in Kv channels. Hv1 channels do not contain separate pore domains, and the permeation pathway for protons is contained within S1–S4. Dimerization interfaces exist between S1 helices and in the C-terminal coiled-coil. The S1 helix acidic residue studied by is shown in red.(C) Chemical structures of an Arg side chain and the Hv1 inhibitor 2GBI described by , with guanidine groups (blue).
Paper: Common Principles of Voltage-Dependent Gating for Hv and Kv Channels. Jeet Kalia, et al. Neuron. 2013 Jan 23;77(2):214-216. PMC5111168, F1
Pathway figure: Common Principles of Voltage-Dependent Gating for Hv and Kv Channels
